Pathway figure: Misexpression of different lncRNAs in cancer that modulate different pathways with diversified mechanisms (A) a group of lncRNAs (e
Paper: Long non-coding RNA: Functional agent for disease traits. Sriyans Jain, et al. RNA Biol. 2017;14(5):522-535. PMC5449085, F3
Automatic matches of the figure's words to Homo sapiens gene names (unchecked): PPRC1, CDKN2B-AS1, TP53, TP63, TP73, TP53COR1, PANDAR, TUG1

Caption: Misexpression of different lncRNAs in cancer that modulate different pathways with diversified mechanisms (A) a group of lncRNAs (e. g. HOTAIR, ANRIL and others) modulate chromatin structure and organization in cis or in trans (PRC2) to alter their expression (B) A group of lncRNAs induced p53 regulated pathway. The lncRNA once activated modulated via different protein partners. (Modified from Niland et al. 2012 Front Genet 3:25).
